SynGO synapse annotation of SLITRK1
GO-CAM causal activity model. Organism: Homo sapiens.
Rationale: Slitrks interact with PTPRS. Knock-down of PTPRS reduces excitatory synapse formation. 19/2/2018 Pim - SLITRK1 is a known postsynaptic protein (see ticket #?????). It is shown to mediate cell-cell adhesion with PTPRS and PTPRD in a cell-adhesion assay (Fig.4A+B). SLITRK1 expressed in HEKcells is able to induce clustering of Glutamatergic and GABA ergic presynaptic (Synapsin1, VGLUT1, GAD67) but not postsynaptic (PSD-95) markers (Fig.4C+D).. Experimental description: Methods Artificial synapse-formation assays, cell-adhesion assays, and cell surface labeling assays were performed with HEK293T cells as previously described (22, 30). (ref.) Primary rat hippocampal neurons were cultured from E18 embryos. Overexpressed proteins: - "pCDNA1-Slitrk3 encodes full-length mouse Slitrk3" - "pGW1-Slitrk3 encodes full-length human Slitrk3" - "pCMV5-Slitrk4 encodes full-length human Slitrk4" - "pCMV5-Slitrk5 encodes full-length Slitrk5" (species not mentioned) - "pCMV5-Slitrk1-monomeric Venus (mVenus) encodes full-length human Slitrk1" - "pCMV5-Slitrk2-mVenus encodes full-length human Slitrk2" - human PTP-δ-Ecto (NM_002839, aa 21-1174) (traced back to PMID:20139422) - human PTP-σ-Ecto (NM_130854, aa 30-1167) (traced back to PMID:20139422) - Selected human species based on the overexpressed PTPRS in the cell-aggregation assay.
Gene products: SLITRK1

Annotated activities:
1. activity of SLITRK1 [cell-based assay, confocal microscopy, over expression analysis: PMID 23345436]
   part of: synaptic membrane adhesion (occurs in hippocampal formation) [PMID 23345436]